TICAM1 mutation
KEGG variant 148022v1, Homo sapiens
Type: Loss of function
Gene: TICAM1  TIR domain containing adaptor molecule 1

[Variations]
  mutations; OmimVar: 607601

[Networks]
  TLR signaling (nt06517)
  Necroptosis (nt06527)

[Diseases]
  Infection-induced acute encephalopathy (H02536)

[References]
  Sancho-Shimizu V et al. Herpes simplex encephalitis in children with autosomal recessive and dominant TRIF deficiency. J Clin Invest 121:4889-902 (2011) doi:10.1172/JCI59259
